MRPS18A: pathway-derived functional interactions
Reactome functional interaction network. Organism: Homo sapiens.

MRPS18A acts on [catalysis, same complex, shared input] GADD45GIP1, MRPL1, MRPL10, MRPL11, MRPL12, MRPL13, MRPL14, MRPL15, MRPL16, MRPL17, MRPL18, MRPL19, MRPL2, MRPL20, MRPL21, MRPL22, MRPL23, MRPL24, MRPL27, MRPL28, MRPL3, MRPL30, MRPL32, MRPL33, MRPL34, MRPL35, MRPL36, MRPL37, MRPL38, MRPL39, MRPL4, MRPL40, MRPL41, MRPL42, MRPL43, MRPL44, MRPL45, MRPL46, MRPL47, MRPL48, MRPL49, MRPL50, MRPL51, MRPL52, MRPL53, MRPL54, MRPL55, MRPL57, MRPL58, MRPL9, OXA1L.
MRPS18A is functionally linked, without direction, to [same complex, shared input] GFM1, GFM2, MRRF, MTIF2, MTIF3, MTRF1L, TUFM.
MRPS18A is functionally linked, without direction, to [same complex] AURKAIP1, CHCHD1, DAP3, ERAL1, KGD4, MRPS10, MRPS11, MRPS12, MRPS14, MRPS15, MRPS16, MRPS17, MRPS2, MRPS21, MRPS22, MRPS23, MRPS24, MRPS25, MRPS26, MRPS27, MRPS28, MRPS30, MRPS31, MRPS33, MRPS34, MRPS35, MRPS5, MRPS6, MRPS7, MRPS9, PTCD3.